Ortholog: adenosylcobinamide kinase / adenosylcobinamide-phosphate guanylyltransferase
KEGG ortholog K02231
Symbol: cobP, cobU
EC: 2.7.1.156, 2.7.7.62

Reactions catalysed:
  Adenosyl cobinamide + ATP <=> Adenosyl cobinamide phosphate + ADP (R05221)
  Adenosyl cobinamide phosphate + GTP <=> Adenosine-GDP-cobinamide + Diphosphate (R05222)
  Adenosyl cobinamide + GTP <=> Adenosyl cobinamide phosphate + GDP (R06558)

Pathways:
  Porphyrin metabolism (map00860)
  Metabolic pathways (map01100)
  Biosynthesis of cofactors (map01240)

Modules:
  Cobalamin biosynthesis, cobyrinate a,c-diamide => cobalamin (M00122)

Functional classification:
  Enzymes > 2. Transferases > 2.7  Transferring phosphorus-containing groups > 2.7.1  Phosphotransferases with an alcohol group as acceptor > 2.7.1.156  adenosylcobinamide kinase
  Enzymes > 2. Transferases > 2.7  Transferring phosphorus-containing groups > 2.7.7  Nucleotidyltransferases > 2.7.7.62  adenosylcobinamide-phosphate guanylyltransferase

Genes in model organisms:
  Escherichia coli K-12 MG1655: cobU
  Mycobacterium tuberculosis H37Rv: cobU
  Pseudomonas aeruginosa PAO1: cobP
  Synechocystis sp. PCC 6803: cobU

Cross-references:
  COG: COG2087
  GO: 0008819 0008820

References:
  Cheong CG et al. Three-dimensional structure of the L-threonine-O-3-phosphate decarboxylase (CobD) enzyme from Salmonella enterica. Biochemistry 41:4798-808 (2002) doi:10.1021/bi012111w
